LTO1 (SGD:S000005204)
GO-CAM causal activity model. Organism: Saccharomyces cerevisiae S288C.

Annotated activities:
- LTO1 acts in protein maturation (input RLI1) [mutant phenotype: PMID 26182403]
Other statements:
- LTO1 (contributes to protein-macromolecule adaptor activity (input cytosolic [4Fe-4S] assembly targeting complex; input RIA1)) [direct assay: PMID 26182403]
- LTO1 (located in cytoplasm) [high throughput direct assay: PMID 14690591]
- LTO1 (located in nucleus) [high throughput direct assay: PMID 14690591]
- LTO1 (part of Yae1-Lto1 complex) [direct assay: PMID 26182403]
- cytosolic [4Fe-4S] assembly targeting complex